CCNDBP1 (cyclin D-type binding-protein 1)
Signalling relations curated in SPIKE. Organism: Homo sapiens.

Interacts with: GRAP2 (IP) [PMID 16189514]; MRPS9 (IP) [PMID 16169070]; ZNF334 (IP) [PMID 16189514]; HNF4A [PMID 10915743]